Organism: Homo sapiens
Type: enzyme
Location: Isoform 2:Nucleus
General function: Involved in electron carrier activity
Specific function: Glutathione-dependent oxidoreductase that facilitates the maintenance of mitochondrial redox homeostasis upon induction of apoptosis by oxidative stress. Involved in response to hydrogen peroxide and regulation of apoptosis caused by oxidative stress. Acts as a very efficient catalyst of monothiol reactions because of its high affinity for protein glutathione-mixed disulfides. Can receive electrons not only from glutathione (GSH), but also from thioredoxin reductase supporting both monothiol and dithiol reactions. Efficiently catalyzes both glutathionylation and deglutathionylation of mitochondrial complex I, which in turn regulates the superoxide production by the complex. Overexpression decreases the susceptibility to apoptosis and prevents loss of cardiolipin and cytochrome c release
Domains: Glutaredoxin (PF00462)

Associated metabolites:
Glutathione (PMID 17355958, 17546662, 17401194)

Gene Ontology:
Function: oxidoreductase activity; electron carrier activity; catalytic activity; oxidoreductase activity, acting on a sulfur group of donors; disulfide oxidoreductase activity; protein disulfide oxidoreductase activity
Process: cell redox homeostasis; cellular homeostasis; cellular process

References:
PMID 15489334, PMID 16710414, PMID 10810093, PMID 11297543, PMID 11397793, PMID 15184054, PMID 15297967, PMID 14676218, PMID 15328416, PMID 15649413, PMID 15917333

Protein: Glutaredoxin-2, mitochondrial (gene GLRX2, UniProt Q9NS18, HMDBP05698, locus 1q31.2-q31.3)